Organism: Arabidopsis thaliana (Mouse-ear cress)

Member: RING-H2 finger protein ATL32, gene ATL32 (At4g40070), UniProt Q8W571, EC 2.3.2.27
  S-ubiquitinyl-[E2 ubiquitin-conjugating enzyme]-L-cysteine + [acceptor protein]-L-lysine = [E2 ubiquitin-conjugating enzyme]-L-cysteine + N(6)-ubiquitinyl-[acceptor protein]-L-lysine.
  Location: Membrane; Single-pass membrane protein
Member: RING-H2 finger protein ATL33, gene ATL33 (At2g37580), UniProt O80927, EC 2.3.2.27
  S-ubiquitinyl-[E2 ubiquitin-conjugating enzyme]-L-cysteine + [acceptor protein]-L-lysine = [E2 ubiquitin-conjugating enzyme]-L-cysteine + N(6)-ubiquitinyl-[acceptor protein]-L-lysine.
  Location: Membrane; Single-pass membrane protein
Member: RING-H2 finger protein ATL34, gene ATL34 (At1g35330), UniProt Q9C7I1, EC 2.3.2.27
  S-ubiquitinyl-[E2 ubiquitin-conjugating enzyme]-L-cysteine + [acceptor protein]-L-lysine = [E2 ubiquitin-conjugating enzyme]-L-cysteine + N(6)-ubiquitinyl-[acceptor protein]-L-lysine.
  Location: Membrane; Single-pass membrane protein
Member: Putative RING-H2 finger protein ATL35, gene ATL35 (At4g09110), UniProt Q9M0R6, EC 2.3.2.27
  S-ubiquitinyl-[E2 ubiquitin-conjugating enzyme]-L-cysteine + [acceptor protein]-L-lysine = [E2 ubiquitin-conjugating enzyme]-L-cysteine + N(6)-ubiquitinyl-[acceptor protein]-L-lysine.
  Location: Membrane; Single-pass membrane protein
Member: Putative RING-H2 finger protein ATL36, gene ATL36 (At4g09120), UniProt Q9M0R5, EC 2.3.2.27
  S-ubiquitinyl-[E2 ubiquitin-conjugating enzyme]-L-cysteine + [acceptor protein]-L-lysine = [E2 ubiquitin-conjugating enzyme]-L-cysteine + N(6)-ubiquitinyl-[acceptor protein]-L-lysine.
  Location: Membrane; Single-pass membrane protein
Member: Putative RING-H2 finger protein ATL37, gene ATL37 (At4g09130), UniProt Q9M0R4, EC 2.3.2.27
  S-ubiquitinyl-[E2 ubiquitin-conjugating enzyme]-L-cysteine + [acceptor protein]-L-lysine = [E2 ubiquitin-conjugating enzyme]-L-cysteine + N(6)-ubiquitinyl-[acceptor protein]-L-lysine.
  Location: Membrane; Single-pass membrane protein
Member: RING-H2 finger protein ATL38, gene ATL38 (At2g34990), UniProt O64762, EC 2.3.2.27
  S-ubiquitinyl-[E2 ubiquitin-conjugating enzyme]-L-cysteine + [acceptor protein]-L-lysine = [E2 ubiquitin-conjugating enzyme]-L-cysteine + N(6)-ubiquitinyl-[acceptor protein]-L-lysine.
  Location: Membrane; Single-pass membrane protein
Member: RING-H2 finger protein ATL39, gene ATL39 (At4g09100), UniProt Q9M0R7, EC 2.3.2.27
  S-ubiquitinyl-[E2 ubiquitin-conjugating enzyme]-L-cysteine + [acceptor protein]-L-lysine = [E2 ubiquitin-conjugating enzyme]-L-cysteine + N(6)-ubiquitinyl-[acceptor protein]-L-lysine.
  Location: Membrane; Single-pass membrane protein
Member: E3 ubiquitin-protein ligase ATL4, gene ATL4 (At3g60220), UniProt Q9LY41, EC 2.3.2.27
  S-ubiquitinyl-[E2 ubiquitin-conjugating enzyme]-L-cysteine + [acceptor protein]-L-lysine = [E2 ubiquitin-conjugating enzyme]-L-cysteine + N(6)-ubiquitinyl-[acceptor protein]-L-lysine. PMID:15644464
  Location: Membrane; Single-pass membrane protein
Member: RING-H2 finger protein ATL40, gene ATL40 (At2g42350), UniProt Q9SLC4, EC 2.3.2.27
  S-ubiquitinyl-[E2 ubiquitin-conjugating enzyme]-L-cysteine + [acceptor protein]-L-lysine = [E2 ubiquitin-conjugating enzyme]-L-cysteine + N(6)-ubiquitinyl-[acceptor protein]-L-lysine.
  Location: Membrane; Single-pass membrane protein
Member: E3 ubiquitin-protein ligase ATL41, gene ATL41 (At2g42360), UniProt Q9SLC3, EC 2.3.2.27
  S-ubiquitinyl-[E2 ubiquitin-conjugating enzyme]-L-cysteine + [acceptor protein]-L-lysine = [E2 ubiquitin-conjugating enzyme]-L-cysteine + N(6)-ubiquitinyl-[acceptor protein]-L-lysine. PMID:15644464, PMID:16339806
  Location: Membrane; Single-pass membrane protein
  Function: E3 ubiquitin-protein ligase able to catalyze polyubiquitination with ubiquitin-conjugating enzyme E2 UBC8, UBC10, UBC11, UBC28, UBC29, UBC30, UBC35 and UBC36 in vitro.
Member: E3 ubiquitin-protein ligase ATL42, gene ATL42 (At4g28890), UniProt Q5XF85, EC 2.3.2.27
  S-ubiquitinyl-[E2 ubiquitin-conjugating enzyme]-L-cysteine + [acceptor protein]-L-lysine = [E2 ubiquitin-conjugating enzyme]-L-cysteine + N(6)-ubiquitinyl-[acceptor protein]-L-lysine. PMID:15644464
  Location: Membrane; Single-pass membrane protein
  Function: E3 ubiquitin-protein ligase able to catalyze polyubiquitination with ubiquitin-conjugating enzyme E2 UBC8 in vitro.
Member: RING-H2 finger protein ATL43, gene ATL43 (At5g05810), UniProt Q5EAE9, EC 2.3.2.27
  S-ubiquitinyl-[E2 ubiquitin-conjugating enzyme]-L-cysteine + [acceptor protein]-L-lysine = [E2 ubiquitin-conjugating enzyme]-L-cysteine + N(6)-ubiquitinyl-[acceptor protein]-L-lysine.
  Location: Membrane; Single-pass membrane protein
Member: Probable E3 ubiquitin-protein ligase ATL44, gene ATL44 (At2g17450), UniProt O22755, EC 2.3.2.27
  S-ubiquitinyl-[E2 ubiquitin-conjugating enzyme]-L-cysteine + [acceptor protein]-L-lysine = [E2 ubiquitin-conjugating enzyme]-L-cysteine + N(6)-ubiquitinyl-[acceptor protein]-L-lysine.
  Location: Membrane; Single-pass membrane protein
  Function: E3 ubiquitin-protein ligase that possess E3 ubiquitin ligase activity in vitro and mediates protein monoubiquitination (PubMed:32404997). Triggers the monoubiquitination of phosphorylated BIK1 in response to pathogen-associated molecular pattern (PAMP) detection (PubMed:32404997).
  Evidence for the pathway: curator inference
Member: Probable E3 ubiquitin-protein ligase ATL45, gene ATL45 (At4g35480), UniProt Q9ZT49, EC 2.3.2.27
  S-ubiquitinyl-[E2 ubiquitin-conjugating enzyme]-L-cysteine + [acceptor protein]-L-lysine = [E2 ubiquitin-conjugating enzyme]-L-cysteine + N(6)-ubiquitinyl-[acceptor protein]-L-lysine.
  Location: Membrane; Single-pass membrane protein
  Evidence for the pathway: curator inference
Member: RING-H2 finger protein ATL46, gene ATL46 (At5g40250), UniProt Q9FL07, EC 2.3.2.27
  S-ubiquitinyl-[E2 ubiquitin-conjugating enzyme]-L-cysteine + [acceptor protein]-L-lysine = [E2 ubiquitin-conjugating enzyme]-L-cysteine + N(6)-ubiquitinyl-[acceptor protein]-L-lysine.
  Location: Membrane; Single-pass membrane protein
Member: RING-H2 finger protein ATL47, gene ATL47 (At1g23980), UniProt Q8GW38, EC 2.3.2.27
  S-ubiquitinyl-[E2 ubiquitin-conjugating enzyme]-L-cysteine + [acceptor protein]-L-lysine = [E2 ubiquitin-conjugating enzyme]-L-cysteine + N(6)-ubiquitinyl-[acceptor protein]-L-lysine.
  Location: Membrane; Single-pass membrane protein
Member: RING-H2 finger protein ATL48, gene ATL48 (At3g48030), UniProt Q7X843, EC 2.3.2.27
  S-ubiquitinyl-[E2 ubiquitin-conjugating enzyme]-L-cysteine + [acceptor protein]-L-lysine = [E2 ubiquitin-conjugating enzyme]-L-cysteine + N(6)-ubiquitinyl-[acceptor protein]-L-lysine.
  Location: Membrane; Multi-pass membrane protein
Member: Putative RING-H2 finger protein ATL49, gene ATL49 (At2g18650), UniProt Q9ZV53, EC 2.3.2.27
  S-ubiquitinyl-[E2 ubiquitin-conjugating enzyme]-L-cysteine + [acceptor protein]-L-lysine = [E2 ubiquitin-conjugating enzyme]-L-cysteine + N(6)-ubiquitinyl-[acceptor protein]-L-lysine.
  Location: Membrane; Single-pass membrane protein
Member: RING-H2 finger protein ATL5, gene ATL5 (At3g62690), UniProt Q9LZJ6, EC 2.3.2.27
  S-ubiquitinyl-[E2 ubiquitin-conjugating enzyme]-L-cysteine + [acceptor protein]-L-lysine = [E2 ubiquitin-conjugating enzyme]-L-cysteine + N(6)-ubiquitinyl-[acceptor protein]-L-lysine.
  Location: Membrane; Single-pass membrane protein
Member: Putative RING-H2 finger protein ATL50, gene ATL50 (At5g57750), UniProt Q9FHG8, EC 2.3.2.27
  S-ubiquitinyl-[E2 ubiquitin-conjugating enzyme]-L-cysteine + [acceptor protein]-L-lysine = [E2 ubiquitin-conjugating enzyme]-L-cysteine + N(6)-ubiquitinyl-[acceptor protein]-L-lysine.
  Location: Membrane; Single-pass membrane protein
Member: RING-H2 finger protein ATL51, gene ATL51 (At3g03550), UniProt Q9SRQ8, EC 2.3.2.27
  S-ubiquitinyl-[E2 ubiquitin-conjugating enzyme]-L-cysteine + [acceptor protein]-L-lysine = [E2 ubiquitin-conjugating enzyme]-L-cysteine + N(6)-ubiquitinyl-[acceptor protein]-L-lysine.
  Location: Membrane; Single-pass membrane protein
Member: RING-H2 finger protein ATL52, gene ATL52 (At5g17600), UniProt Q9LF64, EC 2.3.2.27
  S-ubiquitinyl-[E2 ubiquitin-conjugating enzyme]-L-cysteine + [acceptor protein]-L-lysine = [E2 ubiquitin-conjugating enzyme]-L-cysteine + N(6)-ubiquitinyl-[acceptor protein]-L-lysine.
  Location: Membrane; Single-pass membrane protein
Member: Putative RING-H2 finger protein ATL53, gene ATL53 (At4g17905), UniProt P0C041, EC 2.3.2.27
  S-ubiquitinyl-[E2 ubiquitin-conjugating enzyme]-L-cysteine + [acceptor protein]-L-lysine = [E2 ubiquitin-conjugating enzyme]-L-cysteine + N(6)-ubiquitinyl-[acceptor protein]-L-lysine.
  Location: Membrane; Single-pass membrane protein
Member: RING-H2 finger protein ATL54, gene ATL54 (At1g72220), UniProt Q8LFY8, EC 2.3.2.27
  S-ubiquitinyl-[E2 ubiquitin-conjugating enzyme]-L-cysteine + [acceptor protein]-L-lysine = [E2 ubiquitin-conjugating enzyme]-L-cysteine + N(6)-ubiquitinyl-[acceptor protein]-L-lysine.
  Location: Membrane; Single-pass membrane protein
Member: E3 ubiquitin-protein ligase RING1, gene ATL55 (At5g10380), UniProt Q9LX93, EC 2.3.2.27
  S-ubiquitinyl-[E2 ubiquitin-conjugating enzyme]-L-cysteine + [acceptor protein]-L-lysine = [E2 ubiquitin-conjugating enzyme]-L-cysteine + N(6)-ubiquitinyl-[acceptor protein]-L-lysine. PMID:18643987
  Location: Cell membrane; Single-pass membrane protein
  Function: E3 ubiquitin-protein ligase that may be involved in positive regulation of programmed cell death (PCD) by facilitating degradation of negative regulators of PCD. May be involved in the early steps of the plant defense signaling pathway. Undergoes auto-ubiquitination.
Member: RING-H2 finger protein ATL56, gene ATL56 (At2g18670), UniProt Q9ZV51, EC 2.3.2.27
  S-ubiquitinyl-[E2 ubiquitin-conjugating enzyme]-L-cysteine + [acceptor protein]-L-lysine = [E2 ubiquitin-conjugating enzyme]-L-cysteine + N(6)-ubiquitinyl-[acceptor protein]-L-lysine.
  Location: Membrane; Single-pass membrane protein
Member: RING-H2 finger protein ATL57, gene ATL57 (At2g27940), UniProt Q9SJJ7, EC 2.3.2.27
  S-ubiquitinyl-[E2 ubiquitin-conjugating enzyme]-L-cysteine + [acceptor protein]-L-lysine = [E2 ubiquitin-conjugating enzyme]-L-cysteine + N(6)-ubiquitinyl-[acceptor protein]-L-lysine.
  Location: Membrane; Single-pass membrane protein
Member: RING-H2 finger protein ATL58, gene ATL58 (At1g33480), UniProt Q570X5, EC 2.3.2.27
  S-ubiquitinyl-[E2 ubiquitin-conjugating enzyme]-L-cysteine + [acceptor protein]-L-lysine = [E2 ubiquitin-conjugating enzyme]-L-cysteine + N(6)-ubiquitinyl-[acceptor protein]-L-lysine.
  Location: Membrane; Single-pass membrane protein
Member: E3 ubiquitin-protein ligase ATL59, gene ATL59 (At4g10160), UniProt Q9SN27, EC 2.3.2.27
  S-ubiquitinyl-[E2 ubiquitin-conjugating enzyme]-L-cysteine + [acceptor protein]-L-lysine = [E2 ubiquitin-conjugating enzyme]-L-cysteine + N(6)-ubiquitinyl-[acceptor protein]-L-lysine. PMID:15644464, PMID:16339806
  Location: Membrane; Single-pass membrane protein
Member: E3 ubiquitin-protein ligase ATL6, gene ATL6 (At3g05200), UniProt Q8RXX9, EC 2.3.2.27
  S-ubiquitinyl-[E2 ubiquitin-conjugating enzyme]-L-cysteine + [acceptor protein]-L-lysine = [E2 ubiquitin-conjugating enzyme]-L-cysteine + N(6)-ubiquitinyl-[acceptor protein]-L-lysine. PMID:15644464
  Location: Membrane; Single-pass membrane protein
  Function: E3 ubiquitin-protein ligase able to catalyze polyubiquitination with ubiquitin-conjugating enzyme E2 UBC8 in vitro. May be involved in the plant C/N response and the early steps of the plant defense signaling pathway.
Member: RING-H2 finger protein ATL60, gene ATL60 (At1g53820), UniProt P0C035, EC 2.3.2.27
  S-ubiquitinyl-[E2 ubiquitin-conjugating enzyme]-L-cysteine + [acceptor protein]-L-lysine = [E2 ubiquitin-conjugating enzyme]-L-cysteine + N(6)-ubiquitinyl-[acceptor protein]-L-lysine.
  Location: Membrane; Single-pass membrane protein
Member: Putative RING-H2 finger protein ATL61, gene ATL61 (At3g14320), UniProt Q9LUL6, EC 2.3.2.27
  S-ubiquitinyl-[E2 ubiquitin-conjugating enzyme]-L-cysteine + [acceptor protein]-L-lysine = [E2 ubiquitin-conjugating enzyme]-L-cysteine + N(6)-ubiquitinyl-[acceptor protein]-L-lysine.
  Location: Membrane; Single-pass membrane protein
Member: Putative RING-H2 finger protein ATL62, gene ATL62 (At3g19140), UniProt Q9LJL6, EC 2.3.2.27
  S-ubiquitinyl-[E2 ubiquitin-conjugating enzyme]-L-cysteine + [acceptor protein]-L-lysine = [E2 ubiquitin-conjugating enzyme]-L-cysteine + N(6)-ubiquitinyl-[acceptor protein]-L-lysine.
  Location: Membrane; Single-pass membrane protein
Member: RING-H2 finger protein ATL63, gene ATL63 (At5g58580), UniProt Q9LUZ9, EC 2.3.2.27
  S-ubiquitinyl-[E2 ubiquitin-conjugating enzyme]-L-cysteine + [acceptor protein]-L-lysine = [E2 ubiquitin-conjugating enzyme]-L-cysteine + N(6)-ubiquitinyl-[acceptor protein]-L-lysine.
  Location: Membrane; Single-pass membrane protein
Member: RING-H2 finger protein ATL64, gene ATL64 (At2g47560), UniProt O22255, EC 2.3.2.27
  S-ubiquitinyl-[E2 ubiquitin-conjugating enzyme]-L-cysteine + [acceptor protein]-L-lysine = [E2 ubiquitin-conjugating enzyme]-L-cysteine + N(6)-ubiquitinyl-[acceptor protein]-L-lysine.
  Location: Membrane; Single-pass membrane protein
Member: RING-H2 finger protein ATL65, gene ATL65 (At3g18930), UniProt Q67YI6, EC 2.3.2.27
  S-ubiquitinyl-[E2 ubiquitin-conjugating enzyme]-L-cysteine + [acceptor protein]-L-lysine = [E2 ubiquitin-conjugating enzyme]-L-cysteine + N(6)-ubiquitinyl-[acceptor protein]-L-lysine.
  Location: Membrane; Single-pass membrane protein
Member: RING-H2 finger protein ATL66, gene ATL66 (At3g11110), UniProt Q9SRM0, EC 2.3.2.27
  S-ubiquitinyl-[E2 ubiquitin-conjugating enzyme]-L-cysteine + [acceptor protein]-L-lysine = [E2 ubiquitin-conjugating enzyme]-L-cysteine + N(6)-ubiquitinyl-[acceptor protein]-L-lysine.
  Location: Membrane; Single-pass membrane protein
Member: RING-H2 finger protein ATL67, gene ATL67 (At2g46160), UniProt O82353, EC 2.3.2.27
  S-ubiquitinyl-[E2 ubiquitin-conjugating enzyme]-L-cysteine + [acceptor protein]-L-lysine = [E2 ubiquitin-conjugating enzyme]-L-cysteine + N(6)-ubiquitinyl-[acceptor protein]-L-lysine.
  Location: Membrane; Single-pass membrane protein
Member: RING-H2 finger protein ATL68, gene ATL68 (At3g61550), UniProt Q9M313, EC 2.3.2.27
  S-ubiquitinyl-[E2 ubiquitin-conjugating enzyme]-L-cysteine + [acceptor protein]-L-lysine = [E2 ubiquitin-conjugating enzyme]-L-cysteine + N(6)-ubiquitinyl-[acceptor protein]-L-lysine.
  Location: Membrane; Single-pass membrane protein
Member: Putative RING-H2 finger protein ATL69, gene ATL69 (At5g07040), UniProt Q9FL42, EC 2.3.2.27
  S-ubiquitinyl-[E2 ubiquitin-conjugating enzyme]-L-cysteine + [acceptor protein]-L-lysine = [E2 ubiquitin-conjugating enzyme]-L-cysteine + N(6)-ubiquitinyl-[acceptor protein]-L-lysine.
  Location: Membrane; Single-pass membrane protein
Member: RING-H2 finger protein ATL7, gene ATL7 (At4g10150), UniProt Q9SN28, EC 2.3.2.27
  S-ubiquitinyl-[E2 ubiquitin-conjugating enzyme]-L-cysteine + [acceptor protein]-L-lysine = [E2 ubiquitin-conjugating enzyme]-L-cysteine + N(6)-ubiquitinyl-[acceptor protein]-L-lysine.
  Location: Membrane; Single-pass membrane protein
Member: RING-H2 finger protein ATL70, gene ATL70 (At2g35910), UniProt Q8RX29, EC 2.3.2.27
  S-ubiquitinyl-[E2 ubiquitin-conjugating enzyme]-L-cysteine + [acceptor protein]-L-lysine = [E2 ubiquitin-conjugating enzyme]-L-cysteine + N(6)-ubiquitinyl-[acceptor protein]-L-lysine.
  Location: Membrane; Single-pass membrane protein
Member: Putative RING-H2 finger protein ATL71, gene ATL71 (At5g06490), UniProt Q9FG21, EC 2.3.2.27
  S-ubiquitinyl-[E2 ubiquitin-conjugating enzyme]-L-cysteine + [acceptor protein]-L-lysine = [E2 ubiquitin-conjugating enzyme]-L-cysteine + N(6)-ubiquitinyl-[acceptor protein]-L-lysine.
  Location: Membrane; Single-pass membrane protein
Member: RING-H2 finger protein ATL72, gene ATL72 (At3g10910), UniProt Q9SG96, EC 2.3.2.27
  S-ubiquitinyl-[E2 ubiquitin-conjugating enzyme]-L-cysteine + [acceptor protein]-L-lysine = [E2 ubiquitin-conjugating enzyme]-L-cysteine + N(6)-ubiquitinyl-[acceptor protein]-L-lysine.
  Location: Membrane; Single-pass membrane protein
Member: RING-H2 finger protein ATL73, gene ATL73 (At5g05280), UniProt Q9FLC6, EC 2.3.2.27
  S-ubiquitinyl-[E2 ubiquitin-conjugating enzyme]-L-cysteine + [acceptor protein]-L-lysine = [E2 ubiquitin-conjugating enzyme]-L-cysteine + N(6)-ubiquitinyl-[acceptor protein]-L-lysine.
  Location: Membrane; Single-pass membrane protein
Member: RING-H2 finger protein ATL74, gene ATL74 (At5g01880), UniProt Q9LZV8, EC 2.3.2.27
  S-ubiquitinyl-[E2 ubiquitin-conjugating enzyme]-L-cysteine + [acceptor protein]-L-lysine = [E2 ubiquitin-conjugating enzyme]-L-cysteine + N(6)-ubiquitinyl-[acceptor protein]-L-lysine.
  Location: Membrane; Single-pass membrane protein
Member: RING-H2 finger protein ATL75, gene ATL75 (At1g49200), UniProt Q94BY6, EC 2.3.2.27
  S-ubiquitinyl-[E2 ubiquitin-conjugating enzyme]-L-cysteine + [acceptor protein]-L-lysine = [E2 ubiquitin-conjugating enzyme]-L-cysteine + N(6)-ubiquitinyl-[acceptor protein]-L-lysine.
  Location: Membrane; Single-pass membrane protein
Member: E3 ubiquitin-protein ligase ATL76, gene ATL76 (At1g49210), UniProt Q6NML0, EC 2.3.2.27
  S-ubiquitinyl-[E2 ubiquitin-conjugating enzyme]-L-cysteine + [acceptor protein]-L-lysine = [E2 ubiquitin-conjugating enzyme]-L-cysteine + N(6)-ubiquitinyl-[acceptor protein]-L-lysine. PMID:15644464
  Location: Membrane; Single-pass membrane protein
Member: RING-H2 finger protein ATL77, gene ATL77 (At3g18773), UniProt Q9LS99, EC 2.3.2.27
  S-ubiquitinyl-[E2 ubiquitin-conjugating enzyme]-L-cysteine + [acceptor protein]-L-lysine = [E2 ubiquitin-conjugating enzyme]-L-cysteine + N(6)-ubiquitinyl-[acceptor protein]-L-lysine.
  Location: Membrane; Single-pass membrane protein
Member: RING-H2 finger protein ATL78, gene ATL78 (At1g49230), UniProt Q6NQG7, EC 2.3.2.27
  S-ubiquitinyl-[E2 ubiquitin-conjugating enzyme]-L-cysteine + [acceptor protein]-L-lysine = [E2 ubiquitin-conjugating enzyme]-L-cysteine + N(6)-ubiquitinyl-[acceptor protein]-L-lysine.
  Location: Membrane; Single-pass membrane protein
Member: RING-H2 finger protein ATL79, gene ATL79 (At5g47610), UniProt Q9FGJ6, EC 2.3.2.27
  S-ubiquitinyl-[E2 ubiquitin-conjugating enzyme]-L-cysteine + [acceptor protein]-L-lysine = [E2 ubiquitin-conjugating enzyme]-L-cysteine + N(6)-ubiquitinyl-[acceptor protein]-L-lysine.
  Location: Membrane; Single-pass membrane protein
Member: RING-H2 finger protein ATL8, gene ATL8 (At1g76410), UniProt Q8LC69, EC 2.3.2.27
  S-ubiquitinyl-[E2 ubiquitin-conjugating enzyme]-L-cysteine + [acceptor protein]-L-lysine = [E2 ubiquitin-conjugating enzyme]-L-cysteine + N(6)-ubiquitinyl-[acceptor protein]-L-lysine.
  Location: Membrane; Single-pass membrane protein
Member: RING-H2 finger protein ATL80, gene ATL80 (At1g20823), UniProt Q9LM69, EC 2.3.2.27
  S-ubiquitinyl-[E2 ubiquitin-conjugating enzyme]-L-cysteine + [acceptor protein]-L-lysine = [E2 ubiquitin-conjugating enzyme]-L-cysteine + N(6)-ubiquitinyl-[acceptor protein]-L-lysine.
  Location: Membrane; Single-pass membrane protein
  Function: May be involved in the early steps of the plant defense signaling pathway.
Member: RING-H2 finger protein ATL81, gene ATL81 (At1g32361), UniProt Q9LQM2, EC 2.3.2.27
  S-ubiquitinyl-[E2 ubiquitin-conjugating enzyme]-L-cysteine + [acceptor protein]-L-lysine = [E2 ubiquitin-conjugating enzyme]-L-cysteine + N(6)-ubiquitinyl-[acceptor protein]-L-lysine.
  Location: Membrane; Single-pass membrane protein
Member: E3 ubiquitin-protein ligase ATL9, gene ATL9 (At2g35000), UniProt O64763, EC 2.3.2.27
  S-ubiquitinyl-[E2 ubiquitin-conjugating enzyme]-L-cysteine + [acceptor protein]-L-lysine = [E2 ubiquitin-conjugating enzyme]-L-cysteine + N(6)-ubiquitinyl-[acceptor protein]-L-lysine. PMID:15644464
  Location: Membrane; Single-pass membrane protein
Member: F-box protein AUF1, gene AUF1 (At1g78100), UniProt Q9C9S2
  Location: Nucleus
  Function: Component of SCF(ASK-cullin-F-box) E3 ubiquitin ligase complexes, which may mediate the ubiquitination and subsequent proteasomal degradation of target proteins (By similarity). Involved in the control of basipetal and acropetal auxin transport by promoting the distribution and expression of the auxin transporter PIN2 (PubMed:21653785). Promotes cytokinin-mediated cell expansion in the root elongation and differentiation zone, without affecting root cell division (PubMed:21653785).
  Evidence for the pathway: curator inference
Member: F-box protein AUF2, gene AUF2 (At1g22220), UniProt Q9LM18
  Location: Nucleus
  Function: Component of SCF(ASK-cullin-F-box) E3 ubiquitin ligase complexes, which may mediate the ubiquitination and subsequent proteasomal degradation of target proteins.
  Evidence for the pathway: curator inference
Member: BTB/POZ domain-containing protein At1g01640, gene At1g01640, UniProt Q9LQ95
  Function: May act as a substrate-specific adapter of an E3 ubiquitin-protein ligase complex (CUL3-RBX1-BTB) which mediates the ubiquitination and subsequent proteasomal degradation of target proteins.
Member: BTB/POZ domain-containing protein At1g03010, gene At1g03010, UniProt Q9SA69
  Function: May act as a substrate-specific adapter of an E3 ubiquitin-protein ligase complex (CUL3-RBX1-BTB) which mediates the ubiquitination and subsequent proteasomal degradation of target proteins.
Member: BTB/POZ domain-containing protein At1g04390, gene At1g04390, UniProt P93820
  Function: May act as a substrate-specific adapter of an E3 ubiquitin-protein ligase complex (CUL3-RBX1-BTB) which mediates the ubiquitination and subsequent proteasomal degradation of target proteins.
Member: E3 ubiquitin-protein ligase At1g12760, gene At1g12760, UniProt Q9LN71, EC 2.3.2.27
  S-ubiquitinyl-[E2 ubiquitin-conjugating enzyme]-L-cysteine + [acceptor protein]-L-lysine = [E2 ubiquitin-conjugating enzyme]-L-cysteine + N(6)-ubiquitinyl-[acceptor protein]-L-lysine.
  Location: Membrane; Multi-pass membrane protein
Member: Zinc finger protein BRUTUS-like At1g18910, gene At1g18910, UniProt F4IDY5
  Location: Membrane; Single-pass membrane protein. Nucleus
  Function: Probable E3 ubiquitin-protein ligase that may regulate the response to iron deficiency and thus contributes to iron homeostasis.
  Evidence for the pathway: curator inference
Member: Putative F-box/kelch-repeat protein At1g20940, gene At1g20940, UniProt Q9SYP3
  Function: Probable component of an E3 ubiquitin ligase complex.
  Evidence for the pathway: curator inference
Member: BTB/POZ domain-containing protein At1g21780, gene At1g21780, UniProt Q9XHZ8
  Function: May act as a substrate-specific adapter of an E3 ubiquitin-protein ligase complex (CUL3-RBX1-BTB) which mediates the ubiquitination and subsequent proteasomal degradation of target proteins.
Member: BTB/POZ domain-containing protein At1g30440, gene At1g30440, UniProt Q9S9Q9
  Function: May act as a substrate-specific adapter of an E3 ubiquitin-protein ligase complex (CUL3-RBX1-BTB) which mediates the ubiquitination and subsequent proteasomal degradation of target proteins.
Member: BTB/POZ domain-containing protein At1g50280, gene At1g50280, UniProt Q8RXR6
  Function: May act as a substrate-specific adapter of an E3 ubiquitin-protein ligase complex (CUL3-RBX1-BTB) which mediates the ubiquitination and subsequent proteasomal degradation of target proteins.
Member: F-box protein At1g55000, gene At1g55000, UniProt Q9FZ32
  Function: Component of SCF(ASK-cullin-F-box) E3 ubiquitin ligase complexes, which may mediate the ubiquitination and subsequent proteasomal degradation of target proteins.
Member: BTB/POZ domain-containing protein At1g55760, gene At1g55760, UniProt Q680K8
  Function: May act as a substrate-specific adapter of an E3 ubiquitin-protein ligase complex (CUL3-RBX1-BTB) which mediates the ubiquitination and subsequent proteasomal degradation of target proteins.
Member: F-box protein At1g56610, gene At1g56610, UniProt Q8GYP8
  Location: Membrane; Multi-pass membrane protein
  Function: Component of SCF(ASK-cullin-F-box) E3 ubiquitin ligase complexes, which may mediate the ubiquitination and subsequent proteasomal degradation of target proteins.
Member: E3 ubiquitin-protein ligase At1g63170, gene At1g63170, UniProt Q8LDB8, EC 2.3.2.27
  S-ubiquitinyl-[E2 ubiquitin-conjugating enzyme]-L-cysteine + [acceptor protein]-L-lysine = [E2 ubiquitin-conjugating enzyme]-L-cysteine + N(6)-ubiquitinyl-[acceptor protein]-L-lysine.
  Location: Membrane; Multi-pass membrane protein
  Function: Mediates E2-dependent protein ubiquitination.
Member: BTB/POZ domain-containing protein At1g63850, gene At1g63850, UniProt Q9CAJ9
  Function: May act as a substrate-specific adapter of an E3 ubiquitin-protein ligase complex (CUL3-RBX1-BTB) which mediates the ubiquitination and subsequent proteasomal degradation of target proteins.
Member: E3 ubiquitin-protein ligase SINA-like 1, gene At1g66610, UniProt Q9C6H4, EC 2.3.2.27
  S-ubiquitinyl-[E2 ubiquitin-conjugating enzyme]-L-cysteine + [acceptor protein]-L-lysine = [E2 ubiquitin-conjugating enzyme]-L-cysteine + N(6)-ubiquitinyl-[acceptor protein]-L-lysine.
  Function: E3 ubiquitin-protein ligase that mediates ubiquitination and subsequent proteasomal degradation of target proteins. E3 ubiquitin ligases accept ubiquitin from an E2 ubiquitin-conjugating enzyme in the form of a thioester and then directly transfers the ubiquitin to targeted substrates. It probably triggers the ubiquitin-mediated degradation of different substrates.
Member: E3 ubiquitin-protein ligase SINA-like 2, gene At1g66620, UniProt Q9C6H3, EC 2.3.2.27
  S-ubiquitinyl-[E2 ubiquitin-conjugating enzyme]-L-cysteine + [acceptor protein]-L-lysine = [E2 ubiquitin-conjugating enzyme]-L-cysteine + N(6)-ubiquitinyl-[acceptor protein]-L-lysine.
Member: E3 ubiquitin-protein ligase SINA-like 3, gene At1g66630, UniProt Q9C6H2, EC 2.3.2.27
  S-ubiquitinyl-[E2 ubiquitin-conjugating enzyme]-L-cysteine + [acceptor protein]-L-lysine = [E2 ubiquitin-conjugating enzyme]-L-cysteine + N(6)-ubiquitinyl-[acceptor protein]-L-lysine.
  Function: E3 ubiquitin-protein ligase that mediates ubiquitination and subsequent proteasomal degradation of target proteins. E3 ubiquitin ligases accept ubiquitin from an E2 ubiquitin-conjugating enzyme in the form of a thioester and then directly transfers the ubiquitin to targeted substrates. It probably triggers the ubiquitin-mediated degradation of different substrates.
Member: E3 ubiquitin-protein ligase SINA-like 4, gene At1g66650, UniProt Q9C9M0, EC 2.3.2.27
  S-ubiquitinyl-[E2 ubiquitin-conjugating enzyme]-L-cysteine + [acceptor protein]-L-lysine = [E2 ubiquitin-conjugating enzyme]-L-cysteine + N(6)-ubiquitinyl-[acceptor protein]-L-lysine.
Member: E3 ubiquitin-protein ligase SINA-like 5, gene At1g66660, UniProt Q7XA77, EC 2.3.2.27
  S-ubiquitinyl-[E2 ubiquitin-conjugating enzyme]-L-cysteine + [acceptor protein]-L-lysine = [E2 ubiquitin-conjugating enzyme]-L-cysteine + N(6)-ubiquitinyl-[acceptor protein]-L-lysine.
  Function: E3 ubiquitin-protein ligase that mediates ubiquitination and subsequent proteasomal degradation of target proteins. E3 ubiquitin ligases accept ubiquitin from an E2 ubiquitin-conjugating enzyme in the form of a thioester and then directly transfers the ubiquitin to targeted substrates. It probably triggers the ubiquitin-mediated degradation of different substrates.
Member: F-box protein At1g67340, gene At1g67340, UniProt Q9FYF9
  Location: Nucleus
  Function: Component of SCF(ASK-cullin-F-box) E3 ubiquitin ligase complexes, which may mediate the ubiquitination and subsequent proteasomal degradation of target proteins.
Member: BTB/POZ domain-containing protein At1g67900, gene At1g67900, UniProt Q9C9V6
  Function: May act as a substrate-specific adapter of an E3 ubiquitin-protein ligase complex (CUL3-RBX1-BTB) which mediates the ubiquitination and subsequent proteasomal degradation of target proteins.
Member: Zinc finger protein BRUTUS-like At1g74770, gene At1g74770, UniProt F4HVS0
  Location: Membrane; Single-pass membrane protein. Nucleus
  Function: Probable E3 ubiquitin-protein ligase that may regulate the response to iron deficiency and thus contributes to iron homeostasis.
  Evidence for the pathway: curator inference
Member: BTB/POZ domain-containing protein At2g04740, gene At2g04740, UniProt Q9SJ85
  Function: May act as a substrate-specific adapter of an E3 ubiquitin-protein ligase complex (CUL3-RBX1-BTB) which mediates the ubiquitination and subsequent proteasomal degradation of target proteins.
Member: Putative BTB/POZ domain-containing protein At2g05330, gene At2g05330, UniProt Q9SJ29
  Function: May act as a substrate-specific adapter of an E3 ubiquitin-protein ligase complex (CUL3-RBX1-BTB) which mediates the ubiquitination and subsequent proteasomal degradation of target proteins.
Member: BTB/POZ domain-containing protein At2g24240, gene At2g24240, UniProt Q9ZUH1
  Function: May act as a substrate-specific adapter of an E3 ubiquitin-protein ligase complex (CUL3-RBX1-BTB) which mediates the ubiquitination and subsequent proteasomal degradation of target proteins.
Member: BTB/POZ domain-containing protein At2g30600, gene At2g30600/At2g30610, UniProt Q8LEV3
  Function: May act as a substrate-specific adapter of an E3 ubiquitin-protein ligase complex (CUL3-RBX1-BTB) which mediates the ubiquitination and subsequent proteasomal degradation of target proteins.
Member: Putative BTB/POZ domain-containing protein At2g40440, gene At2g40440, UniProt O22891
  Function: May act as a substrate-specific adapter of an E3 ubiquitin-protein ligase complex (CUL3-RBX1-BTB) which mediates the ubiquitination and subsequent proteasomal degradation of target proteins.
Member: Putative BTB/POZ domain-containing protein At2g40450, gene At2g40450, UniProt O22890
  Function: May act as a substrate-specific adapter of an E3 ubiquitin-protein ligase complex (CUL3-RBX1-BTB) which mediates the ubiquitination and subsequent proteasomal degradation of target proteins.
Member: BTB/POZ domain-containing protein At2g46260, gene At2g46260, UniProt O82343
  Function: May act as a substrate-specific adapter of an E3 ubiquitin-protein ligase complex (CUL3-RBX1-BTB) which mediates the ubiquitination and subsequent proteasomal degradation of target proteins.
Member: E3 ubiquitin-protein ligase At3g02290, gene At3g02290, UniProt Q8LE94, EC 2.3.2.27
  S-ubiquitinyl-[E2 ubiquitin-conjugating enzyme]-L-cysteine + [acceptor protein]-L-lysine = [E2 ubiquitin-conjugating enzyme]-L-cysteine + N(6)-ubiquitinyl-[acceptor protein]-L-lysine.
  Location: Cytoplasm
  Function: Mediates E2-dependent protein ubiquitination.
Member: BTB/POZ domain-containing protein At3g03510, gene At3g03510, UniProt Q9SRQ5
  Function: May act as a substrate-specific adapter of an E3 ubiquitin-protein ligase complex (CUL3-RBX1-BTB) which mediates the ubiquitination and subsequent proteasomal degradation of target proteins.
Member: F-box/kelch-repeat protein At3g04660, gene At3g04660, UniProt Q9SR08
  Location: Nucleus
  Function: Component of SCF(ASK-cullin-F-box) E3 ubiquitin ligase complexes, which may mediate the ubiquitination and subsequent proteasomal degradation of target proteins.
Member: BTB/POZ domain-containing protein At3g05675, gene At3g05675, UniProt Q8RX01
  Function: May act as a substrate-specific adapter of an E3 ubiquitin-protein ligase complex (CUL3-RBX1-BTB) which mediates the ubiquitination and subsequent proteasomal degradation of target proteins.
Member: BTB/POZ domain-containing protein At3g08570, gene At3g08570, UniProt Q9C9Z7
  Function: May act as a substrate-specific adapter of an E3 ubiquitin-protein ligase complex (CUL3-RBX1-BTB) which mediates the ubiquitination and subsequent proteasomal degradation of target proteins.
Member: Putative BTB/POZ domain-containing protein At3g08660, gene At3g08660, UniProt Q9C9Z0
  Function: May act as a substrate-specific adapter of an E3 ubiquitin-protein ligase complex (CUL3-RBX1-BTB) which mediates the ubiquitination and subsequent proteasomal degradation of target proteins.
Member: F-box/kelch-repeat protein At3g16740, gene At3g16740, UniProt Q9LUQ9
  Location: Nucleus
  Function: Component of SCF(ASK-cullin-F-box) E3 ubiquitin ligase complexes, which may mediate the ubiquitination and subsequent proteasomal degradation of target proteins.
Member: BTB/POZ domain-containing protein At3g19850, gene At3g19850, UniProt Q9LT24
  Function: May act as a substrate-specific adapter of an E3 ubiquitin-protein ligase complex (CUL3-RBX1-BTB) which mediates the ubiquitination and subsequent proteasomal degradation of target proteins.
Member: E3 ubiquitin-protein ligase RING1-like, gene At3g19950, UniProt Q8LPN7, EC 2.3.2.27
  S-ubiquitinyl-[E2 ubiquitin-conjugating enzyme]-L-cysteine + [acceptor protein]-L-lysine = [E2 ubiquitin-conjugating enzyme]-L-cysteine + N(6)-ubiquitinyl-[acceptor protein]-L-lysine.
Member: BTB/POZ domain-containing protein At3g22104, gene At3g22104, UniProt Q9C5J4
  Function: May act as a substrate-specific adapter of an E3 ubiquitin-protein ligase complex (CUL3-RBX1-BTB) which mediates the ubiquitination and subsequent proteasomal degradation of target proteins.
Member: Probable E3 ubiquitin protein ligase DRIPH, gene At3g23060, UniProt Q9LS86, EC 2.3.2.27
  S-ubiquitinyl-[E2 ubiquitin-conjugating enzyme]-L-cysteine + [acceptor protein]-L-lysine = [E2 ubiquitin-conjugating enzyme]-L-cysteine + N(6)-ubiquitinyl-[acceptor protein]-L-lysine.
Member: BTB/POZ domain-containing protein At3g26490, gene At3g26490, UniProt Q9LIM6
  Function: May act as a substrate-specific adapter of an E3 ubiquitin-protein ligase complex (CUL3-RBX1-BTB) which mediates the ubiquitination and subsequent proteasomal degradation of target proteins.
Member: Putative BTB/POZ domain-containing protein At3g29740, gene At3g29740, UniProt Q9LRQ1
  Function: May act as a substrate-specific adapter of an E3 ubiquitin-protein ligase complex (CUL3-RBX1-BTB) which mediates the ubiquitination and subsequent proteasomal degradation of target proteins.
Member: BTB/POZ domain-containing protein At3g44820, gene At3g44820, UniProt Q9FYC8
  Function: May act as a substrate-specific adapter of an E3 ubiquitin-protein ligase complex (CUL3-RBX1-BTB) which mediates the ubiquitination and subsequent proteasomal degradation of target proteins.
Member: BTB/POZ domain-containing protein At3g49900, gene At3g49900, UniProt Q9M2W8
  Function: May act as a substrate-specific adapter of an E3 ubiquitin-protein ligase complex (CUL3-RBX1-BTB) which mediates the ubiquitination and subsequent proteasomal degradation of target proteins.
Member: Putative BTB/POZ domain-containing protein At3g49970, gene At3g49970, UniProt Q9SN21
  Function: May act as a substrate-specific adapter of an E3 ubiquitin-protein ligase complex (CUL3-RBX1-BTB) which mediates the ubiquitination and subsequent proteasomal degradation of target proteins.
Member: BTB/POZ domain-containing protein At3g50780, gene At3g50780, UniProt Q9SVM0
  Function: May act as a substrate-specific adapter of an E3 ubiquitin-protein ligase complex (CUL3-RBX1-BTB) which mediates the ubiquitination and subsequent proteasomal degradation of target proteins.
Member: BTB/POZ domain-containing protein At3g50840, gene At3g50840, UniProt Q8LPQ3
  Function: May act as a substrate-specific adapter of an E3 ubiquitin-protein ligase complex (CUL3-RBX1-BTB) which mediates the ubiquitination and subsequent proteasomal degradation of target proteins.
Member: BTB/POZ domain-containing protein At3g56230, gene At3g56230, UniProt Q9LYL9
  Function: May act as a substrate-specific adapter of an E3 ubiquitin-protein ligase complex (CUL3-RBX1-BTB) which mediates the ubiquitination and subsequent proteasomal degradation of target proteins.
Member: F-box protein At3g59000, gene At3g59000, UniProt Q2V3N5
  Location: Nucleus
  Function: Component of SCF(ASK-cullin-F-box) E3 ubiquitin ligase complexes, which may mediate the ubiquitination and subsequent proteasomal degradation of target proteins.
Member: F-box/kelch-repeat protein At3g61590, gene At3g61590, UniProt Q9M310
  Function: Component of SCF(ASK-cullin-F-box) E3 ubiquitin ligase complexes, which may mediate the ubiquitination and subsequent proteasomal degradation of target proteins.
Member: F-box protein At3g62230, gene At3g62230, UniProt Q9M1Q1
  Location: Nucleus
  Function: Component of SCF(ASK-cullin-F-box) E3 ubiquitin ligase complexes, which may mediate the ubiquitination and subsequent proteasomal degradation of target proteins.
Member: BTB/POZ domain-containing protein At4g01160, gene At4g01160, UniProt O04615
  Function: May act as a substrate-specific adapter of an E3 ubiquitin-protein ligase complex (CUL3-RBX1-BTB) which mediates the ubiquitination and subsequent proteasomal degradation of target proteins.
Member: Putative BTB/POZ domain-containing protein At4g04090, gene At4g04090, UniProt O81432
  Function: May act as a substrate-specific adapter of an E3 ubiquitin-protein ligase complex (CUL3-RBX1-BTB) which mediates the ubiquitination and subsequent proteasomal degradation of target proteins.
Member: BTB/POZ domain-containing protein At4g08455, gene At4g08455, UniProt Q6DBN1
  Function: May act as a substrate-specific adapter of an E3 ubiquitin-protein ligase complex (CUL3-RBX1-BTB) which mediates the ubiquitination and subsequent proteasomal degradation of target proteins.
Member: F-box protein At4g11590, gene At4g11590, UniProt Q9T0C7
  Location: Nucleus
  Function: Component of SCF(ASK-cullin-F-box) E3 ubiquitin ligase complexes, which may mediate the ubiquitination and subsequent proteasomal degradation of target proteins.

Pathway: protein ubiquitination (protein modification) in Arabidopsis thaliana (Mouse-ear cress). (part 2 of 7)
